Transport; Inner Membrane in Escherichia coli SE15
Subsystem of iECSF_1327, a genome-scale metabolic model of Escherichia coli SE15. It holds 4 reactions and 1 gene.

1. Cyanate transport via proton symport (periplasm) (CYNTt2pp)
   Cyanate [periplasm] + H+ [periplasm] -> Cyanate [cytosol] + H+ [cytosol]

2. Indole transport via proton symport, irreversible (periplasm) (INDOLEt2pp)
   H+ [cytosol] + Indole [cytosol] -> H+ [periplasm] + Indole [periplasm]
   Genes: ECSF_0423

3. Psicoselysine transport via proton symport (periplasm) (PSCLYSt2pp)
   H+ [periplasm] + Psicoselysine [periplasm] -> H+ [cytosol] + Psicoselysine [cytosol]

4. S-methylmethionine permease (periplasm) (MMETt2pp)
   H+ [periplasm] + S-Methyl-L-methionine [periplasm] -> H+ [cytosol] + S-Methyl-L-methionine [cytosol]